A KEGG ortholog group

## Reactions catalysed
- (S)-3-Hydroxybutanoyl-CoA + NAD+ <=> Acetoacetyl-CoA + NADH + H+ (R01975)
- (S)-3-Hydroxybutanoyl-CoA <=> Crotonoyl-CoA + H2O (R03026)
- 3-Hydroxypropionyl-CoA <=> Propenoyl-CoA + H2O (R03045)
- (S)-3-Hydroxybutanoyl-CoA <=> (R)-3-Hydroxybutanoyl-CoA (R03276)
- 3-Hydroxyisovaleryl-CoA <=> 3-Methylcrotonyl-CoA + H2O (R04137)
- (S)-3-Hydroxydodecanoyl-CoA <=> 2-trans-Dodecenoyl-CoA + H2O (R04170)
- (2S,3S)-3-Hydroxy-2-methylbutanoyl-CoA + NAD+ <=> 2-Methylacetoacetyl-CoA + NADH + H+ (R04203)
- (2S,3S)-3-Hydroxy-2-methylbutanoyl-CoA <=> 2-Methylbut-2-enoyl-CoA + H2O (R04204)
- 2-Methylprop-2-enoyl-CoA + H2O <=> (S)-3-Hydroxyisobutyryl-CoA (R04224)
- (S)-3-Hydroxyhexadecanoyl-CoA + NAD+ <=> 3-Oxopalmitoyl-CoA + NADH + H+ (R04737)
- (S)-3-Hydroxyhexadecanoyl-CoA <=> trans-Hexadec-2-enoyl-CoA + H2O (R04738)
- (S)-3-Hydroxytetradecanoyl-CoA + NAD+ <=> 3-Oxotetradecanoyl-CoA + NADH (R04739)
- (S)-3-Hydroxytetradecanoyl-CoA <=> trans-Tetradec-2-enoyl-CoA + H2O (R04740)
- (S)-3-Hydroxydodecanoyl-CoA + NAD+ <=> 3-Oxododecanoyl-CoA + NADH + H+ (R04741)
- (S)-Hydroxydecanoyl-CoA <=> trans-Dec-2-enoyl-CoA + H2O (R04744)
- (S)-3-Hydroxyoctanoyl-CoA + NAD+ <=> 3-Oxooctanoyl-CoA + NADH + H+ (R04745)
- (S)-3-Hydroxyoctanoyl-CoA <=> trans-Oct-2-enoyl-CoA + H2O (R04746)
- (S)-Hydroxyhexanoyl-CoA + NAD+ <=> 3-Oxohexanoyl-CoA + NADH + H+ (R04748)
- (S)-Hydroxyhexanoyl-CoA <=> trans-Hex-2-enoyl-CoA + H2O (R04749)
- cis,cis-3,6-Dodecadienoyl-CoA <=> trans,cis-Lauro-2,6-dienoyl-CoA (R04756)
- 3-Hydroxypimeloyl-CoA + NAD+ <=> 3-Oxopimeloyl-CoA + NADH + H+ (R05305)
- cis-2-Methyl-5-isopropylhexa-2,5-dienoyl-CoA + H2O <=> 3-Hydroxy-2,6-dimethyl-5-methylene-heptanoyl-CoA (R06411)
- trans-2-Methyl-5-isopropylhexa-2,5-dienoyl-CoA + H2O <=> 3-Hydroxy-2,6-dimethyl-5-methylene-heptanoyl-CoA (R06412)
- (3S)-3-Hydroxyadipyl-CoA + NAD+ <=> 3-Oxoadipyl-CoA + NADH + H+ (R06941)
- 5-Carboxy-2-pentenoyl-CoA + H2O <=> (3S)-3-Hydroxyadipyl-CoA (R06942)
- (2E)-5-Methylhexa-2,4-dienoyl-CoA + H2O <=> 3-Hydroxy-5-methylhex-4-enoyl-CoA (R08093)
- 3-Hydroxy-5-methylhex-4-enoyl-CoA + NAD+ <=> 5-Methyl-3-oxo-4-hexenoyl-CoA + NADH + H+ (R08094)

## Pathways
- Fatty acid degradation (map00071)
- Valine, leucine and isoleucine degradation (map00280)
- Lysine degradation (map00310)
- Benzoate degradation (map00362)
- Tryptophan metabolism (map00380)
- beta-Alanine metabolism (map00410)
- Propanoate metabolism (map00640)
- Butanoate metabolism (map00650)
- Pinene, camphor and geraniol degradation (map00907)
- Caprolactam degradation (map00930)
- Metabolic pathways (map01100)
- Biosynthesis of secondary metabolites (map01110)
- Microbial metabolism in diverse environments (map01120)
- Carbon metabolism (map01200)
- Fatty acid metabolism (map01212)

## Modules
- beta-Oxidation (M00087)
- Lysine degradation, bacteria, L-lysine => glutarate => succinate/acetyl-CoA (M00957)

## Functional classification
- Enzymes > 1. Oxidoreductases > 1.1  Acting on the CH-OH group of donors > 1.1.1  With NAD+ or NADP+ as acceptor > 1.1.1.35  3-hydroxyacyl-CoA dehydrogenase
- Enzymes > 4. Lyases > 4.2  Carbon-oxygen lyases > 4.2.1  Hydro-lyases > 4.2.1.17  enoyl-CoA hydratase
- Enzymes > 5. Isomerases > 5.1  Racemases and epimerases > 5.1.2  Acting on hydroxy acids and derivatives > 5.1.2.3  3-hydroxybutyryl-CoA epimerase
- Enzymes > 5. Isomerases > 5.3  Intramolecular oxidoreductases > 5.3.3  Transposing C=C bonds > 5.3.3.8  Delta3-Delta2-enoyl-CoA isomerase

The ortholog described above: 3-hydroxyacyl-CoA dehydrogenase / enoyl-CoA hydratase / 3-hydroxybutyryl-CoA epimerase / enoyl-CoA isomerase
KEGG ortholog K01825
Symbol: fadB
EC: 1.1.1.35, 4.2.1.17, 5.1.2.3, 5.3.3.8

## Genes in model organisms
- Escherichia coli K-12 MG1655: fadB
- Pseudomonas aeruginosa PAO1: faoA

## Cross-references
- COG: COG1250 COG1024
- GO: 0003857 0004300 0008692 0004165

## References
- Sato S et al. Poly[(R)-3-hydroxybutyrate] formation in Escherichia coli from glucose through an enoyl-CoA hydratase-mediated pathway. J Biosci Bioeng 103:38-44 (2007) doi:10.1263/jbb.103.38
- Campbell JW et al. A new Escherichia coli metabolic competency: growth on fatty acids by a novel anaerobic beta-oxidation pathway. Mol Microbiol 47:793-805 (2003) doi:10.1046/j.1365-2958.2003.03341.x
